MNXR130862: reaction in the MetaNetX namespace

Reaction: L-lysine + H(+) + keto-D-fructose 6-phosphate = Glucoselysine-6-phosphate + H2O
Mass and charge balanced.
EC numbers: 3.5

The same reaction in each source database:
- SABIO-RK 11861: H2O + Glucoselysine 6-phosphate = L-Lysine + Fructose 6-phosphate
